Protein: ATG5 (autophagy related 5)
Species: Homo sapiens
Database: PhosphoSitePlus regulatory sites
Protein type: Apoptosis; Autophagy; Ubiquitin conjugating system
UniProt: Q9H1Y0

Modified sites with a known effect (1):
- T101 phosphorylation: SALPWNItVHFKSFP | domain APG5 | function: protein stabilization; molecular association, regulation; ubiquitination | process: carcinogenesis, induced; autophagy, induced; cell growth, induced; apoptosis, inhibited | protein binding: ATG16L1 (induced); USP13 (induced) | note: induces deubiquitination; inhibits ubiquitination | PMID 32186433; 36528756
